Relations of Homo sapiens LAPTM5 in Comparative Toxicogenomics Database, through Pathway Commons
Gene-to-gene relations here were derived automatically, often by joining two papers through a shared chemical. They need not mean that one gene acts on the other.

LAPTM5 has its expression controlled by TGFB1 [PMID 30165855].
LAPTM5 is affected by 17beta-estradiol [PMID 30165855]; 2,3,7,8-tetrachlorodibenzodioxine [PMID 20106945]; Arsenic [PMID 25304211]; Arsenic Trioxide [PMID 15894607, 20458559]; BKM120 [PMID 36139627]; aflatoxin B1 [PMID 20106945, 21632981, 21641981]; all-trans-retinoic acid [PMID 15894607, 16249480, 17218384, 33167477]; aristolochic acid A [PMID 33212167]; benzo[a]pyrene [PMID 20106945, 21632981, 22228805, 27901495, 35870112]; bisphenol A [PMID 18180321, 29718440, 32156529]; cyclosporin A [PMID 20106945, 27989131]; doxorubicin [PMID 29803840]; ethyl methanesulfonate [PMID 23649840]; fonofos [PMID 22847954]; formaldehyde [PMID 17285311, 23649840, 28937961]; isotretinoin [PMID 20436886]; nickel atom [PMID 24768652, 25583101]; ozone [PMID 35430440]; parathion [PMID 22847954]; quercetin [PMID 21632981]; sodium arsenite [PMID 20816728]; sotorasib [PMID 36139627]; terbufos [PMID 22847954]; tert-butyl hydroperoxide [PMID 15336504]; testosterone enanthate [PMID 17440010].
LAPTM5 is affected by trametinib [PMID 36139627]; valproic acid [PMID 25979313, 29154799].